YES1 (Homo sapiens): relations recorded in NCI Pathway Interaction Database
These relations were computed from reaction records, so a cited paper may support only one of the underlying steps.

YES1 catalyses a step that follows the step catalysed by PIP5K1A [PMID 1374684, 1381348, 1708307, 2466336, 2833705, 7543144 and 149 more]; PIP5K1B [PMID 1374684, 1381348, 1708307, 2466336, 2833705, 7543144 and 152 more]; PIP5K1C [PMID 1374684, 1381348, 1708307, 2466336, 2833705, 7543144 and 152 more].